nonaprenyl diphosphate biosynthesis II

1 reaction in ModelSEED biochemistry, ordered through shared intermediates.

1. geranylgeranyl-diphosphate:isopentenyl-diphosphate transtransferase (adding 5 isopentenyl units) (rxn16111): 5 Isopentenyldiphosphate + Geranylgeranyl diphosphate => 5 PPi + Solanesyl diphosphate. EC 2.5.1.85

Classes: Polyprenyl Biosynthesis; Cofactor, Prosthetic Group, Electron Carrier, and Vitamin Biosynthesis